YNCM0004C (SGD:S000006718)
GO-CAM causal activity model. Organism: Saccharomyces cerevisiae S288C.

Annotated activities:
- YNCM0004C acts in translational elongation [curator inference: PMID 9023104]
- YNCM0004C has triplet codon-amino acid adaptor activity [match to sequence model: PMID 9023104]
Other statements:
- YNCM0004C (located in cytosol) [curator inference: PMID 9023104]